Relations of Homo sapiens PRKAG3 in INOH, through Pathway Commons
These relations were computed from reaction records, so a cited paper may support only one of the underlying steps. Where INOH names a whole class, such as kinases, every member is listed, tested or not.

PRKAG3 changes the state of AKT1 [PMID 13678960, 15996891, 16303314]; AKT2 [PMID 13678960, 15996891, 16303314]; AKT3 [PMID 13678960, 15996891, 16303314].
PRKAG3 controls phosphorylation of AKT1 [PMID 15996891, 16303314]; AKT2 [PMID 15996891, 16303314]; AKT3 [PMID 15996891, 16303314]; TSC2 [PMID 14651849, 15780592, 17097148, 17277771, 17386266, 18466115 and 1 more].